Organism: Homo sapiens
Category: Protein Pathway / Protein/Peptide Hormone-Mediated; Kinase Signaling; Gene Regulatory; Developmental Signaling; Cellular Response

## Description
The follicle-stimulating hormone receptor (FSHR) is a transmembrane G protein-coupled receptor located in the ovary, testis, and uterus. As its name suggests, the receptor is activated by follicle-stimulating hormone (FSH) and plays an important role in the regulation of reproduction. In the ovaries, FSHRs present on granulosa cells initiate follicular development. In the testis, FSHRs present on Sertoli cells are essential for spermatogenesis. The FSH receptor activates G(s) proteins which leads to the activation of adenylyl cyclase and produces the secondary messenger cAMP. cAMP then activates protein kinase A (PKA) which phosphorylates downstream effectors that lead to a specific cellular response.

## Proteins
Gβ (GNB1, P62873); cAMP-dependent protein kinase catalytic subunit beta (PRKACB, P22694); Guanine nucleotide-binding protein G(T) subunit gamma-T1 (GNGT1, P63211); Guanine nucleotide-binding protein G(I)/G(S)/G(O) subunit gamma-12 (GNG12, Q9UBI6); Serine/threonine-protein phosphatase PP1-alpha catalytic subunit (PPP1CA, P62136); Guanine nucleotide-binding protein G(s) subunit alpha isoforms short (GNAS, P63092); Ethylene-responsive transcription factor ESR1 (ESR1, Q9SAD4); Glycoprotein hormones alpha chain (CGA, P01215); Adenylate cyclase type 2 (ADCY2, Q08462); Cyclic AMP-responsive element-binding protein 1 (CREB1, P16220); Follicle-stimulating hormone receptor (FSHR, P23945)

## Metabolites
Adenosine triphosphate; Guanosine diphosphate; Guanosine triphosphate; Phosphate; Pyrophosphate; cAMP

## Reactions
1. Cyclic AMP-responsive element-binding protein 1 (CREB1) => Cyclic AMP-responsive element-binding protein 1 (CREB1) + Phosphate; catalyst: cAMP-dependent protein kinase catalytic subunit beta (PRKACB); EC 2.7.11.11; in Nucleus
2. Cyclic AMP-responsive element-binding protein 1 (CREB1) + Phosphate => Cyclic AMP-responsive element-binding protein 1 (CREB1); catalyst: Serine/threonine-protein phosphatase PP1-alpha catalytic subunit (PPP1CA); EC 3.1.3.16; in Nucleus
3. Ethylene-responsive transcription factor ESR1 (ESR1) => Phosphate + Ethylene-responsive transcription factor ESR1 (ESR1); catalyst: cAMP-dependent protein kinase catalytic subunit beta (PRKACB); EC 2.7.11.11; in Nucleus
4. Phosphate + Ethylene-responsive transcription factor ESR1 (ESR1) => Ethylene-responsive transcription factor ESR1 (ESR1); catalyst: Serine/threonine-protein phosphatase PP1-alpha catalytic subunit (PPP1CA); EC 3.1.3.16; in Nucleus
5. Adenosine triphosphate => cAMP + Pyrophosphate; catalyst: Adenylate cyclase bound to G(s) subunit alpha (ADCY2, GNAS); EC 4.6.1.1; in Cell Membrane
6. cAMP => cAMP + cAMP-dependent protein kinase catalytic subunit beta (PRKACB); catalyst: cAMP-dependent protein kinase catalytic subunit beta (PRKACB); EC 2.7.11.11; in Cytoplasm
7. Follicle-stimulating hormone receptor bound to G protein complex (GNB1, FSHR, GNG12, GNAS) + Guanosine triphosphate => Guanosine diphosphate + Follicle-stimulating hormone receptor (FSHR) + Guanine nucleotide-binding protein G(s) subunit alpha isoforms short (GNAS) + Guanine nucleotide-binding protein gamma-beta (GNGT1, GNB1); in Cell Membrane
8. Adenylate cyclase type 2 (ADCY2) + Guanine nucleotide-binding protein G(s) subunit alpha isoforms short (GNAS) => Adenylate cyclase bound to G(s) subunit alpha (ADCY2, GNAS); spontaneous; in Cell Membrane

## Regulation
Activation (+): Follicle-stimulating hormone receptor bound to G protein complex (GNB1, FSHR, GNG12, GNAS) [Cell Membrane]; Glycoprotein hormones alpha chain (CGA) [Extracellular Space]; Follicle-stimulating hormone activation of follicle-stimulating hormone receptor bound to G protein complex

## Linked pathways
Follicle-stimulating hormone activation of follicle-stimulating hormone receptor bound to G protein complex; Gonad Development via cAMP; Gamete Generation in Females via cAMP; Spermatogenesis in Males via cAMP

## References
PMID 9408742, PMID 12059813, PMID 1709010, PMID 1322283, PMID 1301382, PMID 3093273, PMID 3131741, PMID 3127824, PMID 27108799, PMID 3095147, PMID 16710414, PMID 10819326

Pathway: Intracellular Signalling Through FSH Receptor and Follicle Stimulating Hormone (SMP0000333, PW000448)